Relations of Homo sapiens SHANK2 in Comparative Toxicogenomics Database, through Pathway Commons
This database curates links between chemicals and genes. Its gene-to-gene pairs are inferred by rule, often only because both genes are linked to the same chemical, so the cited papers may not show a direct effect.

SHANK2 has its expression controlled by NNT [PMID 36336710]; NOG [PMID 27188386].
SHANK2 is affected by (S)-colchicine [PMID 34748853]; 17beta-estradiol [PMID 34748853]; 2,3,7,8-tetrachlorodibenzodioxine [PMID 20106945]; 4,4'-sulfonyldiphenol [PMID 31601247, 34748853]; Aflatoxin B2 alpha [PMID 30157460]; Arsenic [PMID 25304211]; CGP 52608 [PMID 28238834]; Copper [PMID 20971185]; N-Nitrosopyrrolidine [PMID 32234424]; N-methyl-D-aspartic acid [PMID 34748853]; NMN zwitterion [PMID 36336710]; Nor-9-carboxy-delta9-THC [PMID 30521419]; O-methyleugenol [PMID 32234424]; Resveratrol [PMID 23557933]; Selenium [PMID 19244175]; Silver [PMID 26551752]; Vitamin E [PMID 19244175]; Zinc deficiency [PMID 16979875]; afimoxifene [PMID 16849584]; aflatoxin B1 [PMID 20106945, 21641981, 22100608, 27153756, 30157460, 34748853]; all-trans-retinoic acid [PMID 21934132, 23724009, 23830798]; aristolochic acid A [PMID 33212167]; benzo[a]pyrene [PMID 20106945, 21632981, 21714911, 22316170, 25690898, 26238291 and 3 more]; benzo[a]pyrene diol epoxide I [PMID 26238291]; benzo[e]pyrene [PMID 30157460].
SHANK2 is affected by bisphenol A [PMID 25181051, 31601247, 34748853]; caffeine [PMID 35688186]; carbamazepine [PMID 25979313]; cisplatin [PMID 22023808, 27392435]; cocaine [PMID 18000554]; copper(II) sulfate [PMID 19549813]; cyclosporin A [PMID 20106945, 25562108, 27989131]; dicrotophos [PMID 28302478]; dorsomorphin [PMID 27188386]; fenvalerate [PMID 34748853]; fumonisin B1 [PMID 34748853]; gabapentin [PMID 34748853]; hydralazine [PMID 17183730]; hydrogen peroxide [PMID 20044591]; imipramine [PMID 34748853]; lead(0) [PMID 28903495]; lithium chloride [PMID 34748853]; melphalan [PMID 22363485]; menadione [PMID 20044591]; methapyrilene [PMID 30157460]; methyl methanesulfonate [PMID 23649840]; methylmercury chloride [PMID 23179753, 26272509, 27188386]; nickel atom [PMID 24768652, 25583101]; nickel sulfate [PMID 22714537]; ochratoxin A [PMID 34748853].
SHANK2 is affected by paracetamol [PMID 29067470]; phorbol 13-acetate 12-myristate [PMID 16979875]; propanal [PMID 26079696]; silicon dioxide [PMID 25351596, 25895662]; sulfadiazine [PMID 34748853]; trichostatin A [PMID 24935251, 26272509, 27188386]; urethane [PMID 28818685]; valproic acid [PMID 17183730, 23179753, 24383497, 24935251, 25979313, 26272509 and 2 more]; vorinostat [PMID 27188386].
SHANK2 is in a complex with RORA.